MNXR105696: Y+LAT2 Utilized transport

Reaction: Na(+) (MNXM27) [side 1] + L-cysteine (MNXM738068) [side 2] + L-phenylalanine (MNXM741664) [side 1] = Na(+) (MNXM27) [side 2] + L-cysteine (MNXM738068) [side 1] + L-phenylalanine (MNXM741664) [side 2]
Mass and charge balanced. Transport between compartments.

The same reaction in each source database:
- BiGG r1769 (Y+LAT2 Utilized transport): Sodium [cytosol] + L-Phenylalanine [cytosol] + L-Cysteine [extracellular] = L-Cysteine [cytosol] + Sodium [extracellular] + L-Phenylalanine [extracellular]
- VMH r1769: Sodium [extracellular] + L-cysteine [cytosol] + L-phenylalanine [extracellular] => Sodium [cytosol] + L-cysteine [extracellular] + L-phenylalanine [cytosol]
